# IL1A (interleukin 1 alpha)

Organism: Homo sapiens
Source: OmniPath curated transcription factor targets

Targets, with the resources that list them (1):
- GATA4 (GATA binding protein 4): KEGG
